Relations of Homo sapiens BID in INOH, through Pathway Commons
These relations were computed from reaction records, so a cited paper may support only one of the underlying steps. Where INOH names a whole class, such as kinases, every member is listed, tested or not.

BID has its state changed by CASP8 [PMID 9727491, 9727492, 9873064, 11085743, 11114298, 12419244 and 8 more].